cyanidin (cpd40318) in ModelSEED biochemistry

formula C15H9O6, charge -1; SMILES [O-]c1cc2c([O-])cc(O)cc2[o+]c1-c1ccc(O)c(O)c1; InChIKey VEVZSMAEJFVWIL-UHFFFAOYSA-M

Synonyms: 2-(3,4-dihydroxyphenyl)-7-hydroxychromenium-3,5-diolate

ChEBI 71682

Consumed in:
- UDP-D-galactopyranose + cyanidin => UDP + Cyanidin 3-O-galactoside (rxn50410)
- UDP-glucose + cyanidin => UDP + Cyanidin 3-O-glucoside (rxn54799)